Causal activity model. Organism: Danio rerio.

1. activity of itga3b [mutant phenotype: PMID 35121232]
   is causally upstream of or within positive regulation of cardiac muscle cell proliferation [mutant phenotype: PMID 35121232]

2. activity of itga3b [mutant phenotype: PMID 35121232]
   is causally upstream of or within heart contraction [mutant phenotype: PMID 35121232]

3. activity of itga3b [mutant phenotype: PMID 35121232]
   is causally upstream of or within regulation of sarcomere organization [mutant phenotype: PMID 35121232]
Other statements:
- heart contraction
- itga3b
- molecular_function
- positive regulation of cardiac muscle cell proliferation
- regulation of sarcomere organization

Gene products: itga3b

Model: Positive regulation of cardiac muscle cell proliferation enabled by itga3b Drer